A compound

## Properties
Formula: C50H80O23
Exact mass: 1048.5090
Mol weight: 1049.15

## Classification
Phytochemical compounds > Terpenoids > Steroids > Furostan
Glycosides > O-glycosides > Saponins > Steroid

Name of this compound: Ruscoside
KEGG compound C08910

## Cross-references
CAS: 51024-64-7
PubChem: 11102
ChEBI: 8915
KNApSAcK: C00003588
NIKKAJI: J1.465.421F
